# CDK3 (cyclin dependent kinase 3)

Organism: Homo sapiens
Source: PhosphoSitePlus kinase-substrate dataset
Notation: residue and position, then seven residues on each side, with modifiable residues in lower case

Substrates (10):
- ATF1 (activating transcription factor 1): S63 GILARRPsyRKILkD in pKID (in vivo and in vitro)
- CABLES1 (Cdk5 and Abl enzyme substrate 1): S313 RCRtLsGsPRPKNFK (in vivo and in vitro)
- ESR1 (estrogen receptor 1): S104 FPPLNsVsPsPLMLL in Oest_recep (in vivo and in vitro); S118 LHPPPQLsPFLQPHG in Oest_recep (in vivo and in vitro); S106 PLNsVsPsPLMLLHP in Oest_recep (in vivo and in vitro)
- JUN (Jun proto-oncogene, AP-1 transcription factor subunit): S73 VGLLkLAsPELERLI in Jun (in vivo and in vitro); S63 kNsDLLtsPDVGLLk in Jun (in vivo and in vitro)
- LIN9 (lin-9 DREAM MuvB core complex component): T96 KFtAtMstPDKKASQ (in vivo and in vitro)
- MECOM (MDS1 and EVI1 complex locus): S624 KMFKDkVsPLQNLAS (in vivo)
- NFATC4 (nuclear factor of activated T cells 4): S259 APGPtPAsPRPAsPC (in vitro)
- NOTCH1 (notch receptor 1): S2513 EHPFLtPsPEsPDQW (in vivo and in vitro); T2511 VPEHPFLtPsPEsPD (in vivo and in vitro); S2516 FLtPsPEsPDQWsss (in vivo)
- RB1 (RB transcriptional corepressor 1): S807 PGGNIyIsPLksPyk in Rb_C (in vivo); S811 IyIsPLksPykIsEG in Rb_C (in vivo)
- TFCP2 (transcription factor CP2): S309 SLGEGNGsPNHQPEP (in vivo and in vitro)
